MNXR131683: glutaconate CoA-transferase

Reaction: glutarate (MNXM1021) + (2E)-glutaconyl-CoA (MNXM725881) = glutaryl-CoA (MNXM1104451) + trans-glutaconate (MNXM733969)
Mass and charge balanced.
EC numbers: 2.8.3.12 (glutaconate CoA-transferase)

The same reaction in each source database:
- SABIO-RK 13018: Glutaryl-CoA + (E)-Glutaconate = Glutarate + Glutaconyl-1-CoA
